# Golgi apyrase
KEGG ortholog K14642
Symbol: YND1
EC: 3.6.1.5

## Reactions catalysed
* ATP + H2O <=> ADP + Orthophosphate (R00086)
* ADP + H2O <=> AMP + Orthophosphate (R00122)
* UDP + H2O <=> UMP + Orthophosphate (R00155)
* UTP + H2O <=> UDP + Orthophosphate (R00159)
* GDP + H2O <=> GMP + Orthophosphate (R00328)
* GTP + H2O <=> GDP + Orthophosphate (R00335)
* CDP + H2O <=> CMP + Orthophosphate (R00514)
* CTP + H2O <=> CDP + Orthophosphate (R00569)
* ITP + H2O <=> IDP + Orthophosphate (R00719)
* IDP + H2O <=> IMP + Orthophosphate (R00961)
* dTDP + H2O <=> dTMP + Orthophosphate (R02092)
* dTTP + H2O <=> dTDP + Orthophosphate (R02095)

## Pathways
* Purine metabolism (map00230)
* Pyrimidine metabolism (map00240)
* Metabolic pathways (map01100)
* Biosynthesis of secondary metabolites (map01110)
* Nucleotide metabolism (map01232)

## Functional classification
* Enzymes > 3. Hydrolases > 3.6  Acting on acid anhydrides > 3.6.1  In phosphorus-containing anhydrides > 3.6.1.5  apyrase

## Genes in model organisms
* Saccharomyces cerevisiae (budding yeast): YND1
* Schizosaccharomyces pombe (fission yeast): ynd1

## Cross-references
* GO: 0043262

## References
* Gao XD et al. YND1, a homologue of GDA1, encodes membrane-bound apyrase required for Golgi N- and O-glycosylation in Saccharomyces cerevisiae. J Biol Chem 274:21450-6 (1999) doi:10.1074/jbc.274.30.21450
